Osmoregulated periplasmic glucan (OPG) biosynthesis in Pseudomonas fluorescens (strain ATCC BAA-477 / NRRL B-23932 / Pf-5)

Class: Glycan metabolism

Member: Glucans biosynthesis protein D, gene opgD (PFL_1122), UniProt Q4KHN0
  Location: Periplasm
  Function: Probably involved in the control of the structural glucose backbone of osmoregulated periplasmic glucans (OPGs).
  Evidence for the pathway: by sequence model
Member: Glucans biosynthesis glucosyltransferase H, gene opgH (PFL_0414), UniProt Q4KJM5, EC 2.4.1.-
  Location: Cell inner membrane; Multi-pass membrane protein
  Function: Involved in the biosynthesis of osmoregulated periplasmic glucans (OPGs).
  Evidence for the pathway: by sequence model
